L-aspartate biosynthesis

Organism: Arabidopsis thaliana
Source: AraCyc PMN 17

Identifier: ASPARTATESYN-PWY
Pathway class: L-aspartate Biosynthesis
Part of: superpathway of L-isoleucine biosynthesis I; superpathway of L-threonine biosynthesis
References: PMID 12068109, 16623902, 9611168

Summary:
Supporting evidence for this pathway in Arabidopsis thaliana col: This pathway is on the list of Common Viridiplantae Pathways (CVP) generated for the COMET project, which includes pathways that are thought to be present in all or most Viridiplantae species including algae. All UPP pathways are automatically imported into databases regardless of Pathologic predictions. Summary from MetaCyc: L-aspartate is synthesized from and degraded to oxaloacetate, an intermediate of the TCA cycle I (prokaryotic), by a reversible transamination reaction with L-glutamate (for the degradation of aspartate, see L-aspartate degradation I). This pathway is common in both prokaryotes and eukaryotes, and provides a link between amino acid and carbohydrate metabolism. Oxaloacetate, which is consumed in this pathway, is replenished from the TCA cycle I (prokaryotic) and from the pyruvate carboxylase reaction in both bacteria and eukaryotes, and from phosphoenolpyruvate carboxylase in some bacteria. In Escherichia coli the ASPAMINOTRANS-DIMER, encoded by the EG10096 gene, is the principal transaminase that catalyzes this reaction, although TYRB-DIMER, which is encoded by EG11040, also catalyzes it. Null mutations in EG10096 do not confer aspartate auxotrophy, while null mutations in both EG10096 and EG11040 do. In addition to being a constituent of proteins, L-aspartate is also a precursor for the biosynthesis of many other compounds including L-lysine, L-threonine, L-methionine and NAD+ (see aspartate superpathway). Approximately 27 % of Escherichia coli nitrogen flows through L-aspartate.

Reactions in order:
1. oxaloacetate + L-glutamate <=> L-aspartate + 2-oxoglutarate (EC 2.6.1.1; ASPAMINOTRANS-RXN)
   enzyme: Bifunctional aspartate aminotransferase and glutamate/aspartate-prephenate aminotransferase, encoded by AT2G22250; located in plastid
   enzyme: L-tryptophan--pyruvate aminotransferase 1, encoded by TAA1 (AT1G70560); evidence: PMID 18394996, 18394997. Note: The TAA1 protein is involved in the formation of indole-3-pyruvate, a precursor to indole-3-acetate (IAA), a biologically important auxin that acts as a phytohormone in many plant species [PMID 18394996, 18394997, 15749753]. In vitro assays reveal that this pyridoxal 5'-phosphate (PLP)-dependent aminotransferase can act on a number of different L-amino acids, including L-phenylalaine, L-tyrosine, L-leucine, L-alanine, L-methionine, and L-glutamine using either pyruvate or 2-oxoglutarate as a cosubstrate [PMID 18394996]. However, enzymatic assays, in silico docking experiments, and mutant phenotypic analyses all suggest that L-tryptophan is the in vivo substrate for this enzyme [PMID 18394996, 18394997]. TAA1 has a Km of 0.29 mM and a Vmax of 12.9 μM/min when tested with L-tryptophan and pyruvate [PMID 18394996]. It is unclear whether pyruvate or 2-oxoglutarate is the more biologically relevant cosubstrate for this enzyme. The gene encoding this protein was identified in screens for shade avoidance mutants [PMID 18394996] and mutants with a weak ethylene insensitivity [PMID 18394997] suggesting that the auxin synthesized through a TAA1-mediated pathway is particularly important for the responses to specific environmental and hormonal stimuli. In addition, normal developmental processes, such as embryogenesis, that require proper auxin levels, are disrupted when TAA1 and one or more of its closely related family members (i.e. TAR1 and TAR2) are knocked-out in Arabidopsis plants [PMID 18394997]. This enzyme activity appears to be widely distributed in the plant kingdom, based on the ability of enzymatic extracts from 30 different species distributed among 16 families, to catalyze the formation of IPA in a transaminase reaction. Three species of algae also have this activity.
   enzyme: aspartate transaminase, encoded by ASP2 (AT5G19550); located in cytosol; evidence: PMID 12068109. Note: Two genes, ASP2 and ASP4, encode cytosolic aspartate aminotransferase (AAT). ASP2 encodes the major cytosolic isoform. ASP2 mutants have less than 6% cytosolic AAT activity. One of the ASP2 mutants, aat2-2, shows a reduction of aspartate level in light-grown plants, and a reduction of aspartate-derived asparagine level in dark-grown plants. It supports the model that ASP2 is responsible for synthesizing the bulk of aspartate in the light, which supplies the precursor for asparagine synthesis in the dark. In addition, the aat2-2 mutant has a dramatic decrease in aspartate and asparagine levels in siliques, indicating it is also responsible for aspartate and asparagine synthesis for seed storage.
   enzyme: aspartate transaminase, encoded by ASP5 (AT4G31990); located in plastid
   enzyme: aspartate transaminase, encoded by AT1G62800, AT5G11520
   enzyme: aspartate transaminase, encoded by ACS12 (AT5G51690); evidence: PMID 12968022. Note: When recombinantly expressed in E. coli, this enzyme was shown not to have ACS activity [PMID 12968022].
   enzyme: aspartate transaminase, encoded by ASP1 (AT2G30970); located in mitochondrion
   enzyme: aspartate transaminase, encoded by ACS10 (AT1G62960); evidence: PMID 12968022

Genes (9): AAT, TAA1, ASP2, ASP5, ASP4, ACS12, ASP3, ASP1, ACS10
